Isoliquiritigenin Attenuates Adipose Tissue Inflammation in vitro and Adipose Tissue Fibrosis through Inhibition of Innate Immune Responses in Mice
Isoliquiritigenin Attenuates Adipose Tissue Inflammation in vitro and Adipose Tissue Fibrosis through Inhibition of Innate Immune Responses in Mice. Yasuharu Watanabe, et al. Sci Rep. 2016;6:23097. PMC4791553, Figure 8

(A) ILG suppresses TNF-α-induced MCP-1 mRNA expression and secretion in adipocytes, coincident with inhibition of NF-κB activation. In addition, ILG restores inhibition of Akt phosphorylation under insulin receptor signaling in TNF-α-stimulated adipocytes. ILG also suppresses palmitic acid-induced TNF-α mRNA and secretion in macrophages, with decreasing the level of phosphorylated MAPK (Jnk) expression. It remains unclear whether NF-κB is involved in palmitic acid-induced TNF-α mRNA and secretion in macrophages. (B) Lipid A- or TDM-induced expression of fibrosis-related genes such as TIMP-1 is potently suppressed by a NF-κB inhibitor BAY11-7082 relative to a MAP kinase inhibitor PD98059, suggesting that NF-κB may play a key role in the induction of those expressions. ILG inhibits TLR4- or Mincle-stimulated expression of fibrosis-related genes in macrophages, presumably through inhibition of NF-κB pathway.

Automatic matches of the figure's words to Mus musculus gene names (unchecked): Tlr4, Apk, Syk
